H6PD (Homo sapiens): relations recorded in Recon X
The pairs below are inferred automatically from reactions and complexes. Any citations are for those, not for the pair itself.

H6PD catalyses a step that follows the step catalysed by G6PC1 [PMID 2156506, 8211187, 8384451, 10349511, 11946414, 12831846 and 1 more]; G6PC2 [PMID 2156506, 8384451, 10349511, 11946414, 12831846, 14722102 and 1 more]; G6PC3 [PMID 2156506, 8384451, 10349511, 11946414, 12831846, 12965222 and 1 more].
H6PD catalyses a step that precedes the step catalysed by G6PC1 [PMID 2156506, 8211187, 8407995, 9497333, 10078553, 10349511 and 6 more]; G6PC2 [PMID 2156506, 8211187, 8407995, 9497333, 10078553, 10349511 and 6 more]; G6PC3 [PMID 2156506, 8211187, 8407995, 9497333, 10078553, 10349511 and 6 more].
H6PD controls consumption of 6-O-phosphonato-D-glucono-1,5-lactone(2-) [PMID 2156506, 10349511, 12831846, 19804362]; D-glucopyranose 6-phosphate(2-) [PMID 2156506, 10349511, 12831846].
H6PD controls production of 6-O-phosphonato-D-glucono-1,5-lactone(2-) [PMID 2156506, 10349511, 12831846]; 6-phosphonatooxy-D-gluconate [PMID 2156506, 10349511, 12831846, 19804362]; D-glucopyranose 6-phosphate(2-) [PMID 2156506, 10349511, 12831846].